Pathway figure: MicroRNA-216b targets HK2 to potentiate autophagy and apoptosis of breast cancer cells via the mTOR signaling pathway
Paper: MicroRNA-216b targets HK2 to potentiate autophagy and apoptosis of breast cancer cells via the mTOR signaling pathway. Ting Liu, et al. Int J Biol Sci. 2021;17(11):2970-2983. PMC8326127, F11
Text mining of the figure suggests these Homo sapiens genes: MIR216B, MTOR, HK2, KCNA5, KIF2A, KLK2, HOOK2, EIF4EBP1

Caption: Mechanism. miR-216 down-regulates HK2 to inactivate the mTOR signaling pathway, thus inhibiting the progression of BC.
